Type: protein
Organism: Homo sapiens

Curated causal relations that act on it:
- HIF1A (Hypoxia-inducible factor 1-alpha) increases the expression of [this protein] by transcriptional regulation.
  Evidence (PMID 40332386; Homo sapiens, pancreatic ductal adenocarcinoma cell): Hypoxia upregulates [this protein] expression in PDAC PDOs through HIF1α. Our results show that the treatment of PDO4 and PDO11 cells with 10 μmol/L of PX-478 for 24 hours reduced the levels of [this protein] in hypoxia (Fig. 2F), suggesting [this protein] expression in hypoxia is regulated by HIF1α expression.

Regulated entity: P4HA1
Identifier: P13674
Protein name: Prolyl 4-hydroxylase subunit alpha-1